Retapamulin Predicted Metabolism Pathway new (PW176127)

Organism: Homo sapiens
Category: Metabolic

Proteins
Cytochrome P450 3A4 (CYP3A4, P08684)

Compounds and other labels in the diagram
Liver; Retapamulin

Summary
Metabolites of Retapamulin are predicted with biotransformer.

References
PMID 35536252